Caption: Diagram of the thymidylate (dTMP) synthesis and 5-FU metabolism. (A) The synthesis pathway of dTMP. (B) The metabolism of 5-FU. 5-FU, 5-fluorouracil; dT, thymidine; dTMP, deoxythymidine monophosphate; dUMP, deoxyuridine monophosphate; FdU, fluoro-deoxyuridine; FdUMP, fluoro-deoxyuridine monophosphate; FUMP, fluoro-uridine monophosphate; NT, nucleotidase; OPRT, orotate phosphoribosyl transferase; RR, ribonucleotide reductase; TK, thymidine kinase; TP, thymidine phosphorylase; TS, thymidylate synthase; UMP, uridine monophosphate.
Paper: The mechanism underlying resistance to 5-fluorouracil and its reversal by the inhibition of thymidine phosphorylase in breast cancer cells. Ryutaro Mori, et al. Oncol Lett. 2022 Sep;24(3):311. PMC9353785, F1
Pathway figure: Mechanism underlying resistance to 5-fluorouracil and its reversal by the inhibition of thymidine phosphorylase in breast cancer cells
